# TRNAU1AP
Organism: Homo sapiens

Complexes listed under this subunit:
HT_DM_Cluster541: C6orf52, PRPF39, TRNAU1AP [Compleat; PMID 22036573]